A lipid-related gene of Arabidopsis thaliana (LIPID MAPS Proteome Database).

GO process: phosphatidylinositol dephosphorylation (IEA)
Domains: Endonuclease/exonuclease/phosphatase; Inositol polyphosphate-related phosphatase

This is AT5G04980, DNAse I-like superfamily protein (Arabidopsis thaliana).